Ortholog: ATP-dependent RNA helicase DDX6/DHH1
KEGG ortholog K12614
Symbol: DDX6, RCK, DHH1
EC: 5.6.2.7

Pathways
RNA degradation (map03018)

Diseases
Intellectual developmental disorder with speech delay and dysmorphic facies (H02700)

Functional classification
KEGG Orthology (KO) > Brite Hierarchies > Protein families: genetic information processing > Messenger RNA biogenesis
KEGG Orthology (KO) > Brite Hierarchies > Protein families: genetic information processing > Chromosome and associated proteins
Enzymes > 5. Isomerases > 5.6  Isomerases altering macromolecular conformation > 5.6.2  Enzymes altering nucleic acid conformation > 5.6.2.7  DEAD-box RNA helicase
Messenger RNA biogenesis > Eukaryotic type > mRNA surveillance and transport factors > mRNA cycle factors > Common to processing body (P body) and stress granule
Messenger RNA biogenesis > Eukaryotic type > mRNA degradation factors > 5'-3' decay > Decapping complex
Chromosome and associated proteins > Eukaryotic type > Gene silencing > piRNA pathway

Genes in model organisms
Homo sapiens (human): DDX6
Mus musculus (house mouse): Ddx6
Drosophila melanogaster (fruit fly): me31B
Caenorhabditis elegans (nematode): cgh-1
Saccharomyces cerevisiae (budding yeast): DHH1
Arabidopsis thaliana (thale cress): AT2G45810, AT3G61240, RH8
Rattus norvegicus (rat): Ddx6
Danio rerio (zebrafish): ddx61, ddx6
Schizosaccharomyces pombe (fission yeast): ste13
Oryza sativa japonica (Japanese rice): OsJ_07688, OsJ_15580, OsJ_32082

Cross-references
COG: COG0513
GO: 0003724

References
Fenger-Gron M et al. Multiple processing body factors and the ARE binding protein TTP activate mRNA decapping. Mol Cell 20:905-15 (2005) doi:10.1016/j.molcel.2005.10.031
Bergkessel M and Reese JC. An essential role for the Saccharomyces cerevisiae DEAD-box helicase DHH1 in G1/S DNA-damage checkpoint recovery. Genetics 167:21-33 (2004) doi:10.1534/genetics.167.1.21
